probable methyltransferase probable chemotaxis signal transduction methyltransferase (PA1459); also called cheB

Organism: Pseudomonas aeruginosa PAO1
Location: Cytoplasmic
General function: phosphorelay signal transduction system, chemotaxis
Specific function: phosphorelay response regulator activity, protein-glutamate methylesterase activity

Reactions
protein-L-glutamate-O4-methyl-ester + Water => Protein-alpha-L-Glutamates + Methanol + Hydrogen ion

Gene Ontology
Component: cytoplasm
Function: phosphorelay response regulator activity; protein-glutamate methylesterase activity
Process: phosphorelay signal transduction system; chemotaxis